# 3-oxo-Delta1-steroid hydratase/dehydrogenase medium subunit
KEGG ortholog K24717
Symbol: atcB
EC: 1.17.99.11
